iECB_1328: 4 hydroxyphenylacetate catabolism
Organism: Escherichia coli B str. REL606
9 reactions and 8 genes.

1. 4 hydroxyphenylacetate 3 monooxygenase nadh, EC 1.14.14.9
   4-Hydroxyphenylacetate + H+ + NADH + O2 → 3-4-Dihydroxyphenylacetate + H2O + NAD+  (cytosol)
   Genes: hpaC [ECB_04221] or hpaB [ECB_04222]

2. 3 4 dihydroxyphenylacetate 2 3 dioxygenase, EC 1.13.11.15
   3-4-Dihydroxyphenylacetate + O2 → 2-Hydroxy-5-carboxymethylmuconate-Semialdehyde + H+  (cytosol)
   Genes: hpaD [ECB_04228]

3. 4 carboxy 2 hydroxymuconate 6 semialdehyde dehydrogenase, EC 1.1.1.312, 1.2.1.60
   2-Hydroxy-5-carboxymethylmuconate-Semialdehyde + H2O + NAD+ → 5-Carboxymethyl-2-hydroxymuconate + 2 H+ + NADH  (cytosol)
   Genes: hpaE [ECB_04229]

4. 5 carboxymethyl 2 hydroxymuconate delta isomerase, EC 5.3.3.10
   5-Carboxymethyl-2-hydroxymuconate → 5-Carboxy-2-oxohept-3-enedioate  (cytosol)
   Genes: hpaF [ECB_04227]

5. 5 carboxy 2 oxohept 3 enedioate decarboxylation
   5-Carboxy-2-oxohept-3-enedioate + H+ → 2-Hydroxyhepta-2-4-dienedioate + CO2  (cytosol)
   Genes: hpaG [ECB_04230]

6. 2hh24dd hydratase
   2-Hydroxyhepta-2-4-dienedioate + H2O → 4-Hydroxy-2-ketopimelate  (cytosol)
   Genes: hpaH [ECB_04226]

7. 4h2kpi Lyase, EC 4.1.2.52
   4-Hydroxy-2-ketopimelate → Pyruvate + Succinic semialdehyde  (cytosol)
   Genes: hpaI [ECB_04225]

8. 4 hydroxyphenylacetate 3 monooxygenase FADH2, EC 1.14.14.9
   4-Hydroxyphenylacetate + FADH2 + O2 → 3-4-Dihydroxyphenylacetate + FAD + H2O  (cytosol)
   Genes: hpaB [ECB_04222]

9. FAD reductase, EC 1.5.1.37, 1.5.1.36, 1.5.1.45
   FAD + H+ + NADH → FADH2 + NAD+  (cytosol)
   Genes: hpaC [ECB_04221]